NUP42 (nucleoporin like 2)
Signalling relations curated in SPIKE. Organism: Homo sapiens.

- Member of: Nuclear Pore Complex (NPC) (complex)
- Interacts with: APC (Y2H) [PMID 20936779]